Pathway figure: KEAP1-NRF2 Signaling and Autophagy in Protection against Oxidative and Reductive Proteotoxicity
Paper: KEAP1-NRF2 Signaling and Autophagy in Protection against Oxidative and Reductive Proteotoxicity. Matthew Dodson, et al. Biochem J. ;469(3):347-355. PMC5514546, F1
Automatic matches of the figure's words to Homo sapiens gene names (unchecked): GSTA4, GSTA3, GSTA1, GSTM1, GSTM2, KEAP1, GSTO2, GSTA5, GSTK1, GSTA2, GSTO1, GSTZ1, GSTM5, GSTT2B, GSTM3, CUL3, GSTT2, GSTM4, GSTP1

Caption: Under basal conditions NRF2 is bound in the cytosol by interaction with KEAP1. This interaction is modulated via modification of cysteine thiol groups (yellow boxes) on both proteins. KEAP1 serves as an adaptor, allowing NRF2 to be ubiquitinated by Cullen 3 (CUL3). Once ubiquitinated, NRF2 is sent to the proteasome for degradation. Cysteine modification at C151, C273 and C288 impacts CUL3 or NRF2 binding at the lower affinity sites, thereby impacting NRF2 ubiquitination and degradation. Unbound NRF2 translocates to the nucleus and activates transcription of genes with AREs or EpRE, including glutathione S-transferase (GST), NAD(P)H oxidoreductase (NQO1), and glutamate cysteine ligase (GCL). NRF2 C183 modification is important for nuclear localization, C119, 235 and 506 are required for NRF2 binding to EpREs. Ser40 phosphorylation is important for disassociation from KEAP1.
